# SLC16A3
Organism: Homo sapiens
Identifier: O15427
Protein name: Monocarboxylate transporter 4

Regulation collected from pathway and interaction resources:
AR (Androgen receptor) regulates transcription of SLC16A3 [HTRIdb; PMID 20610535]
HIF1A (Hypoxia-inducible factor 1-alpha) regulates transcription of SLC16A3 [HTRIdb; PMID 19828020]
Small molecules without a cited paper, each acts on SLC16A3: 2733335 [CancerDrugsDB]

Intercellular roles and location: intracellular, ion channel, plasma membrane, receptor, transmembrane, transporter